# protein MENT
KEGG ortholog K25382
Symbol: MENT

## Functional classification
* KEGG Orthology (KO) > Not Included in Pathway or Brite > Unclassified: signaling and cellular processes > Signaling proteins

## Genes in model organisms
* Homo sapiens (human): C1orf56
* Mus musculus (house mouse): Gm128
* Rattus norvegicus (rat): C2h1orf56

## References
* Alkebsi L et al. DNMT3B7 expression related to MENT expression and its promoter methylation in human lymphomas. Leuk Res 37:1662-7 (2013) PMID:24094886
